MNXR158521: HMR 2380

Reaction: (8Z,11Z,14Z)-eicosatrienoyl-CoA + H(+) + O2 + NADPH = (5Z,8Z,11Z,14Z)-eicosatetraenoyl-CoA + NADP(+) + 2 H2O
Mass and charge balanced.
Compounds:
- (8Z,11Z,14Z)-eicosatrienoyl-CoA (MNXM1104037; chebi:74264), C41H64N7O17P3S, charge -4, SMILES CCCCC/C=C\C/C=C\C/C=C\CCCCCCC(=O)SCCNC(=O)CCNC(=O)[C@H](O)C(C)(C)COP(=O)([O-])OP(=O)([O-])OC[C@H]1O[C@@H](N2C=NC3=C2N=CN=C3N)[C@H](O)[C@@H]1OP(=O)([O-])[O-]
- H(+) (MNXM1; mnx:PROTON), H, charge 1, SMILES [H+]
- O2 (MNXM735438; chebi:15379), O2, charge 0, SMILES O=O
- NADPH (MNXM738702; chebi:57783), C21H26N7O17P3, charge -4, SMILES NC(=O)C1=CN([C@@H]2O[C@H](COP(=O)([O-])OP(=O)([O-])OC[C@H]3O[C@@H](N4C=NC5=C4N=CN=C5N)[C@H](OP(=O)([O-])[O-])[C@@H]3O)[C@@H](O)[C@H]2O)C=CC1
- (5Z,8Z,11Z,14Z)-eicosatetraenoyl-CoA (MNXM1104493; chebi:57368), C41H62N7O17P3S, charge -4, SMILES CCCCC/C=C\C/C=C\C/C=C\C/C=C\CCCC(=O)SCCNC(=O)CCNC(=O)[C@H](O)C(C)(C)COP(=O)([O-])OP(=O)([O-])OC[C@H]1O[C@@H](N2C=NC3=C2N=CN=C3N)[C@H](O)[C@@H]1OP(=O)([O-])[O-]
- NADP(+) (MNXM5; chebi:58349), C21H25N7O17P3, charge -3, SMILES NC(=O)C1=CC=C[N+]([C@@H]2O[C@H](COP(=O)([O-])OP(=O)([O-])OC[C@H]3O[C@@H](N4C=NC5=C4N=CN=C5N)[C@H](OP(=O)([O-])[O-])[C@@H]3O)[C@@H](O)[C@H]2O)=C1
- H2O (WATER; mnx:WATER), H2O, charge 0, SMILES [H]O[H]

The same reaction in each source database:
- BiGG HMR_2380 (HMR 2380): 2 H2O H2O + Nicotinamide adenine dinucleotide phosphate + C20:4-CoA = H+ + Nicotinamide adenine dinucleotide phosphate - reduced + O2 O2 + Dihomo-gamma-linolenyl coenzyme A
- VMH HMR_2380: O2 + h + Nicotinamide adenine dinucleotide phosphate - reduced + dihomo-gamma-linolenyl coenzyme A => 2 Water + Nicotinamide adenine dinucleotide phosphate + arachidonoyl-CoA(4-)
